Pathway figure: A new role for vIRF1 in hijacking USP7 and degrading p53
Paper: Identification of Kaposi Sarcoma Herpesvirus (KSHV) vIRF1 Protein as a Novel Interaction Partner of Human Deubiquitinase USP7. Sara Chavoshi, et al. J Biol Chem. 2016 Mar 18;291(12):6281-6291. PMC4813580, F5
Candidate Homo sapiens genes, from OCR of the figure and alias matching: USP7, MDM4, TP53, ATM, MDM2, EP300

Caption: A new role for vIRF1 in hijacking USP7 and degrading p53. vIRF1 disrupts the p53 signaling pathway during viral infection by 1) inhibiting ATM phosphorylation, 2) inhibiting p53 transcription activation, and 3) inhibiting p300 acetylation of p53. Our results suggest that vIRF1 also binds USP7 and decreases the availability of USP7 for deubiquitinating and stabilizing p53.
